Cancer-associated fibroblast map (part 2 of 2)
Atlas of Cancer Signalling Network. Organism: Homo sapiens.

302. ca_s4886 (IQGAP1:TGFBR2) [Cytosol] => (degraded)
303. GPT2 mRNA [Cytosol] => GPT2 [Cytosol] (translation)
304. Glutamate [Cytosol] => Alpha_ketoglutarate [Cytosol] (catalysed by GPT2 [Cytosol])
305. EGLN1 [Cytosol] => EGLN1 [Cytosol] (catalysed by Alpha_ketoglutarate [Cytosol])
306. HIF1A [Cytosol] => (degraded) (catalysed by EGLN1 [Cytosol])
307. MIR424 [Cytosol] + IDH3A mRNA [Cytosol] => ca_s4954 (IDH3A mRNA:MIR424) [Cytosol] (association)
308. ca_s4954 (IDH3A mRNA:MIR424) [Cytosol] => (degraded)
309. FN gene [Cytosol] => FN mRNA [Cytosol] (transcription; catalysed by lysophostatidic acid, LGALS1 [Cytosol], SP1 {active} [Cytosol], GLI1 {active} [Cytosol], GLI2 {active} [Cytosol])
310. SP1 {active} [Cytosol] => Fibroblast_proliferation [Cytosol]
311. FN mRNA [Cytosol] => FN [Cytosol] (translation)
312. FN [Cytosol] => FN (transport)
313. s4311 (ITGB3:ITGAV) {active} [Cytosol] => s4311 (ITGB3:ITGAV) {active} [Cytosol] (catalysed by FN, VTN)
314. s4329 (ITGB6:ITGAV) [Cytosol] => s4329 (ITGB6:ITGAV) [Cytosol] (catalysed by FN)
315. LOX mRNA [Cytosol] => LOX [Cytosol] (translation)
316. LOX [Cytosol] => ECM_REGULATION
317. GLI1 mRNA [Cytosol] => GLI1 {active} [Cytosol] (translation)
318. PTCH gene [Cytosol] => PTCH mRNA [Cytosol] (transcription; catalysed by GLI1 {active} [Cytosol], GLI2 {active} [Cytosol])
319. PTCH mRNA [Cytosol] => PTCH [Cytosol] (transcription)
320. GLI2 mRNA [Cytosol] => GLI2 {active} [Cytosol] (translation)
321. CTGF mRNA [Cytosol] => CTGF [Cytosol] (translation)
322. CTGF [Cytosol] => GROWTH_FACTORS_PRODUCTION
323. CTGF [Cytosol] => CTGF [Cytosol] (transport)
324. CTGF [Cytosol] => Fibroblast_proliferation [Cytosol]
325. Glycolysis [Cytosol] => Phosphoenolpyruvate [Cytosol]
326. Phosphoenolpyruvate [Cytosol] => piruvat [Cytosol] (catalysed by PKM2 [Cytosol])
327. piruvat [Cytosol] => lactate [Cytosol] (catalysed by LDH5 [Cytosol])
328. piruvat [Cytosol] => TCA_CYCLE [Cytosol] (catalysed by IDH3A [Cytosol])
329. CXCL8 gene [Cytosol] => CXCL8 mRNA [Cytosol] (transcription; catalysed by trIL1A, NFkB [Cytosol])
330. PTGS2 gene [Cytosol] => PTGS2 mRNA [Cytosol] (transcription; catalysed by trIL1A, NFkB [Cytosol])
331. CXCL1 gene [Cytosol] => CXCL1 mRNA [Cytosol] (transcription; catalysed by NFkB [Cytosol])
332. CXCL2 gene [Cytosol] => CXCL2 mRNA [Cytosol] (transcription; catalysed by NFkB [Cytosol])
333. IL1B gene [Cytosol] => IL1B mRNA [Cytosol] (transcription; catalysed by NFkB [Cytosol])
334. TSLP gene [Cytosol] => TSLP mRNA [Cytosol] (transcription; catalysed by NFkB [Cytosol])
335. CXCL8 mRNA [Cytosol] => CXCL8 [Cytosol] (translation)
336. CXCL8 [Cytosol] => CYTOKINE_CHEMOKINE_PRODUCTION
337. PTGS2 mRNA [Cytosol] => PTGS2 [Cytosol] (translation)
338. PGE2 [Cytosol] => PGE2 (transport; catalysed by PTGS2 [Cytosol])
339. EGFR gene [Cytosol] => EGFR mRNA [Cytosol] (transcription; inhibited by PTGS2 [Cytosol])
340. EGFR [Cytosol] => (degraded) (catalysed by PTGS2 [Cytosol])
341. AREG gene [Cytosol] => AREG mRNA [Cytosol] (transcription; inhibited by PTGS2 [Cytosol])
342. AREG [Cytosol] => AREG (transport; inhibited by PTGS2 [Cytosol])
343. PGE2 => IMMUNE_SYSTEME_MODULATION
344. PGE2 + PTGER2 [Cytosol] => ca_s4162 (PTGER2:PGE2) [Cytosol] (association)
345. MIR149 gene [Cytosol] => MIR149 [Cytosol] (transcription; inhibited by ca_s4162 (PTGER2:PGE2) [Cytosol])
346. PTGER2 mRNA [Cytosol] + MIR149 [Cytosol] => ca_s4817 (MIR149:PTGER2 mRNA) [Cytosol] (association)
347. MIR149 [Cytosol] => NEGATIVE_REGULATORS OF_CAF [Cytosol]
348. ca_s4817 (MIR149:PTGER2 mRNA) [Cytosol] => (degraded)
349. EGFR mRNA [Cytosol] => EGFR [Cytosol] (translation)
350. AREG mRNA [Cytosol] => AREG [Cytosol] (translation)
351. CXCL1 mRNA [Cytosol] => CXCL1 [Cytosol] (translation)
352. CXCL1 [Cytosol] => CYTOKINE_CHEMOKINE_PRODUCTION
353. CXCL2 mRNA [Cytosol] => CXCL2 [Cytosol] (translation)
354. CXCL2 [Cytosol] => CYTOKINE_CHEMOKINE_PRODUCTION
355. IL1B mRNA [Cytosol] => IL1B [Cytosol] (translation)
356. IL1B [Cytosol] => trIL1B [Cytosol]
357. trIL1B [Cytosol] => trIL1B (transport)
358. ca_s1099 (IL1R1:IL1RAP) [Cytosol] + MYD88 [Cytosol] + IRAK4 [Cytosol] => ca_s1099 (IRAK4:MYD88:IL1R1:IL1RAP) [Cytosol] (association; catalysed by trIL1B, trIL1A)
359. IRAK1 [Cytosol] => IRAK1 {phosphorylated, active} [Cytosol] (catalysed by ca_s1099 (IRAK4:MYD88:IL1R1:IL1RAP) [Cytosol]; MyD88 mediates a close interaction of the two related IRAK molecules, which is essential to allow IRAK-4 to phosphorylate IRAK-1. Phosphorylation of IRAK-1 reduces its affinity for MyD88, while increasing its affinity for TRAF6; PMID 12620219)
360. TRAF6 [Cytosol] => TRAF6 [Cytosol] (catalysed by IRAK1 {phosphorylated, active} [Cytosol]; IRAK-1 interacts with the downstream adaptor TRAF6, resulting in formation of a complex that also includes TAK1 and TAB2. IRAK-1 mediates the translocation of TRAF6, TAK1, and TAB2 to the cytosol, where they form a multiprotein complex with other cytosolic proteins, which are needed for stimulation of TAK1 kinase activity. IRAK3 (IRAK-M) is a negative regulator of Toll-like receptor signaling in macrophages. It prevented dissociation of IRAK and IRAK-4 from MyD88 and formation of IRAK-TRAF6 complexes.; PMID 14660645, 18264787, 12620219, 12150927)
361. MAP3K7 [Cytosol] + TAB2 [Cytosol] + TAB3 [Cytosol] => ca_s651 (MAP3K7:TAB2:TAB3) {active} [Cytosol] (association; catalysed by TRAF6 [Cytosol], TNFR1 (RIPK1 {ubiquitinated}:TRADD:TRAF2 {ubiquitinated}:TNF:TNFR1:FADD) [Cytosol])
362. IKK complex (IKBKG:IKKbeta:IKKalpha) [Cytosol] => IKK complex (IKKalpha:IKBKG {ubiquitinated}:IKKbeta {phosphorylated}) [Cytosol] (catalysed by ca_s651 (MAP3K7:TAB2:TAB3) {active} [Cytosol], LUBAC (RNF31:SHARPIN:RBCK1) [Cytosol] and TNFR1 (RIPK1 {ubiquitinated}:TRADD:TRAF2 {ubiquitinated}:TNF:TNFR1:FADD) [Cytosol]; Activated TAK1 phosphorylates IKK-beta proteins leading to activation of NF-??B downstream of HMGB1. The LUBAC complex ubiquitinates NEMO, a subunit of the IKK complex downstream of TNF and upregulates IkBa degradetion. VEGF signaling blocs TNF-?? induced activation of I??B kinase (IKK complex).This decreased IKK activation correlated with the inhibition of I??B?? phosphorylation and degradation of I??B?? and I??B?? in HPCs, and this inhibition is inhdependent or FLT1 and KDR; PMID 14660645, 18264787, 11460167, 21232017, 21133840, 17301840, 24958845, 24699077, 11280761)
363. RELA:p50/NFKBIA (RELA:NFKB1_p50:IkB) [Cytosol] => RELA:p50/NFKBIA (RELA:IkB {phosphorylated}:NFKB1_p50) [Cytosol] (catalysed by IKK complex (IKKalpha:IKBKG {ubiquitinated}:IKKbeta {phosphorylated}) [Cytosol]; The activated IKK complex, predominantly acting through IKKb in an IKKg-dependent manner, catalyzes the phosphorylation of IkBs (at sites equivalent to Ser32 and Ser36 of IkBa), polyubiquitination (at sites equivalent to Lys21 and Lys22 of IkBa) and subsequent degradation by the 26S proteasome. The released NF-kB dimers (in this pathway, most commonly the p50??? RelA dimer) translocate to the nucleus, bind DNA and activate gene transcription. IL10 Iinhibits IKBa??? ???phosphorylation and proteasomal degradation and prevents activation of downstream??? ???NFkB??? ???signaling. Activated TAK1 phosphorylates IKK-beta proteins leading to activation of NF-??B downstream of HMGB1..; PMID 15145317, 17485448, 14660645, 18264787, 11460167)
364. s29 (RELB:NFKB1_p50:IkB) [Cytosol] => ca_s32 (RELB:IkB {phosphorylated}:NFKB1_p50) [Cytosol] (catalysed by IKK complex (IKKalpha:IKBKG {ubiquitinated}:IKKbeta {phosphorylated}) [Cytosol])
365. RELA:p50/NFKBIA (RELA:IkB {phosphorylated}:NFKB1_p50) [Cytosol] => RELA:p50 (NFKB1_p50:RELA) [Cytosol] + IkB {phosphorylated} [Cytosol] (dissociation; The activated IKK complex catalyzes the phosphorylation of IkBs (at sites equivalent to Ser32 and Ser36 of IkBa), polyubiquitination (at sites equivalent to Lys21 and Lys22 of IkBa) and subsequent degradation by the 26S proteasome. The released NF-kB dimers (in this pathway, most commonly the p50??? RelA dimer) translocate to the nucleus, bind DNA and activate gene transcription.; PMID 15145317)
366. IkB {phosphorylated} [Cytosol] => (degraded)
367. RELA:p50 (NFKB1_p50:RELA) [Cytosol] => NFkB [Cytosol]
368. ca_s32 (RELB:IkB {phosphorylated}:NFKB1_p50) [Cytosol] => s2440 (RELB:NFKB1_p50) [Cytosol] + IkB {phosphorylated} [Cytosol] (dissociation)
369. s2440 (RELB:NFKB1_p50) [Cytosol] => NFkB [Cytosol]
370. TSLP mRNA [Cytosol] => TSLP [Cytosol] (translation)
371. TSLP [Cytosol] => TSLP [Treg modulation] (transport)
372. CCDC88A [Cytosol] => CCDC88A {phosphorylated} [Cytosol] (catalysed by AKT {phosphorylated, active} [Cytosol])
373. AKT {phosphorylated, active} [Cytosol] => MIGRATION_INTO_THE_TUMOR
374. ca_s4474 (Alpha_tubulin:Beta-tubulin) [Cytosol] => Microtubule_polymerization [Cytosol] (catalysed by AKT {phosphorylated, active} [Cytosol])
375. ETS2 [Cytosol] => ETS2 {phosphorylated, active} [Cytosol] (catalysed by AKT {phosphorylated, active} [Cytosol], JNK {phosphorylated, active} [Cytosol])
376. CCL3 gene [Cytosol] => CCL3 mRNA [Cytosol] (transcription; catalysed by ETS2 {phosphorylated, active} [Cytosol])
377. MMP9 gene [Cytosol] => MMP9 mRNA [Cytosol] (transcription; catalysed by ETS2 {phosphorylated, active} [Cytosol])
378. CCL3 mRNA [Cytosol] => CCL3 [Cytosol] (translation)
379. CCL3 [Cytosol] => CYTOKINE_CHEMOKINE_PRODUCTION
380. MMP9 mRNA [Cytosol] => MMP9 [Cytosol] (translation)
381. MIR320A [Cytosol] + MMP9 mRNA [Cytosol] => ca_s4496 (MMP9 mRNA:MIR320A) [Cytosol] (association)
382. MMP9 [Cytosol] => MMPs [Cytosol]
383. ca_s4496 (MMP9 mRNA:MIR320A) [Cytosol] => (degraded)
384. TGFBR2 {ubiquitinated} [Cytosol] => (degraded)
385. PTK2 {phosphorylated} [Cytosol] => PTK2 {phosphorylated} [Cytosol] (catalysed by SRC [Cytosol])
386. TGFB mRNA [Cytosol] => TGFB [Cytosol] (translation)
387. TGFB [Cytosol] + LTBP [Cytosol] + LAP [Cytosol] => Large_Latent_Complex (LTBP:LAP:TGFB) [Cytosol] (association)
388. Large_Latent_Complex (LTBP:LAP:TGFB) [Cytosol] => GROWTH_FACTORS_PRODUCTION
389. Large_Latent_Complex (LTBP:LAP:TGFB) [Cytosol] => Large_Latent_Complex (LTBP:LAP:TGFB) (transport)
390. Large_Latent_Complex (LTBP:LAP:TGFB) [Cytosol] => Large_Latent_Complex (LTBP:LAP:TGFB) [Treg modulation] (transport)
391. FGF2 mRNA [Cytosol] => FGF2 [Cytosol] (translation)
392. FGF2 [Cytosol] => GROWTH_FACTORS_PRODUCTION
393. FGF2 [Cytosol] => Angiogenesis
394. WNT7 => MIGRATION_INTO_THE_TUMOR
395. WNT7 => TUMOR_INVASION
396. 2xIFNG + IFNGR (IFNGR1:IFNGR2) [Cytosol] + JAK2 [Cytosol] + JAK1 [Cytosol] => IFNGR (2xIFNG:JAK2:JAK1:IFNGR2:IFNGR1 {phosphorylated}) [Cytosol] (association)
397. STAT1 [Cytosol] => STAT1 {phosphorylated} [Cytosol] (catalysed by IFNGR (2xIFNG:JAK2:JAK1:IFNGR2:IFNGR1 {phosphorylated}) [Cytosol])
398. MIR211 + IGF2R mRNA [Cytosol] => ca_s4600 (MIR211:IGF2R mRNA) [Cytosol] (association)
399. lysophostatidic acid activates Fibroblast_proliferation [Cytosol]
400. CNN1 gene [Cytosol] => CNN1 mRNA [Cytosol] (transcription; catalysed by lysophostatidic acid)
401. ACTG2 gene [Cytosol] => ACTG2 mRNA [Cytosol] (transcription; inhibited by lysophostatidic acid)
402. MYL12A gene [Cytosol] => MYL12A mRNA [Cytosol] (transcription; catalysed by lysophostatidic acid)
403. EDN1 gene [Cytosol] => EDN1 mRNA [Cytosol] (transcription; catalysed by lysophostatidic acid)
404. TAGLN2 gene [Cytosol] => TAGLN2 mRNA [Cytosol] (transcription; catalysed by lysophostatidic acid)
405. CNN1 mRNA [Cytosol] => CNN1 [Cytosol] (translation)
406. CNN1 [Cytosol] => MARKERS_OF_FIBROBLAST_ACTIVATION
407. ACTG2 mRNA [Cytosol] => ACTG2 [Cytosol] (translation)
408. ACTG2 [Cytosol] => Actin cytoskeletal [Cytosol]
409. MYL12A mRNA [Cytosol] => MYL12A [Cytosol] (translation)
410. MYL12A [Cytosol] => MARKERS_OF_FIBROBLAST_ACTIVATION
411. EDN1 mRNA [Cytosol] => EDN1 [Cytosol] (translation)
412. EDN1 [Cytosol] => MARKERS_OF_FIBROBLAST_ACTIVATION
413. TAGLN2 mRNA [Cytosol] => TAGLN2 [Cytosol] (translation)
414. TAGLN2 [Cytosol] => MARKERS_OF_FIBROBLAST_ACTIVATION
415. GAST + CCKBR [Cytosol] => ca_s4874 (GAST:CCKBR) [Cytosol] (association)
416. PLCG1 [Cytosol] => PLCG1 {phosphorylated} [Cytosol] (catalysed by ca_s4874 (GAST:CCKBR) [Cytosol]; IL13 induces phosporylation of IRS2 and PLCG1 which is probably a PLC responsible for downstream IL13 dependent Ca2+??mobilization signaling and assosiation of IRS2 and PLCG1 PCL (probably PCLG1) induces t hydrolysis of phosphoinositides and activates InsP3-induced intracellular Ca2+??release downstream of IL13.; PMID 9535722, 7890616)
417. PI4,5-P2 [Cytosol] => DAG [Cytosol] + IP3 [Cytosol] (dissociation; catalysed by PLCG1 {phosphorylated} [Cytosol])
418. PKC [Cytosol] + DAG [Cytosol] => ca_s4879 (PKC:DAG) {active} [Cytosol] (association)
419. ca_s4879 (PKC:DAG) {active} [Cytosol] => Fibroblast_proliferation [Cytosol]
420. ca_s4615 (SMO:PTCH) [Cytosol] => SMO {active} [Cytosol] + PTCH [Cytosol] (dissociation; catalysed by SHH, IHH)
421. GLI3 gene [Cytosol] => GLI3 mRNA [Cytosol] (transcription; inhibited by SMO {active} [Cytosol])
422. GLI3 mRNA [Cytosol] => GLI3 [Cytosol] (translation)
423. CCL7 [Cytosol] => CCL7 (transport; catalysed by trIL1A)
424. CCL20 gene [Cytosol] => CCL20 mRNA [Cytosol] (transcription; catalysed by trIL1A)
425. JNK [Cytosol] => JNK {phosphorylated, active} [Cytosol] (catalysed by TNFR1 (RIPK1 {ubiquitinated}:TRADD:TRAF2 {ubiquitinated}:TNF:TNFR1:FADD) [Cytosol], TNFR2 (TNF:TRAF2:TRAF1:TNFR2) [Cytosol], trIL1A; TLR2 activates (induces phosphorylation of) ERKs, JNKs, and p38 rapidly and transiently in control macrophages. This activation is inhibited by IFNG signaling. Both TNFR1 and TNFR2 signaling pathways induce JNK activation and downstrean c-jun phosphorylation.; PMID 16713974, 11438547, 24378531)
426. CCL20 mRNA [Cytosol] => CCL20 [Cytosol] (translation)
427. CCL20 [Cytosol] => CYTOKINE_CHEMOKINE_PRODUCTION
428. SMAD7 gene [Cytosol] => SMAD7 mRNA [Cytosol] (transcription)
429. SMAD7 mRNA [Cytosol] => SMAD7 [Cytosol] (translation)
430. TGFBR1 [Cytosol] => (degraded) (catalysed by SMAD7 [Cytosol], SMURF1 [Cytosol], SMURF2 [Cytosol])
431. SMAD2 [Cytosol] + SMAD7 [Cytosol] => ca_s4216 (SMAD7:SMAD2) [Cytosol] (association)
432. SMAD7 [Cytosol] => NEGATIVE_REGULATORS OF_CAF [Cytosol]
433. IFNGR1 [Cytosol] + IFNGR2 [Cytosol] => IFNGR (IFNGR1:IFNGR2) [Cytosol] (association; IRF4 is a target of MIR125B1, inhibition of IRF4 by MIR125B1 resulted in increased surface expression of MHC II, CD40, CD86, CD80 and IFNGR. MIR125B potentiate response to IFNG, probably via induction of IFNGR surface expression and induces tumoricidal activity of macrophages.; PMID 22003200)
434. TNF + TNFR2 [Cytosol] + TRAF2 [Cytosol] + TRAF1 [Cytosol] => TNFR2 (TNF:TRAF2:TRAF1:TNFR2) [Cytosol] (association)
435. TNF + TNFR1 [Cytosol] + TRADD [Cytosol] + TRAF2 [Cytosol] + RIPK1 [Cytosol] + FADD [Cytosol] => TNFR1 (RIPK1:TRAF2:TNF:TNFR1:FADD:TRADD) [Cytosol] (association)
436. TNFR1 (RIPK1:TRAF2:TNF:TNFR1:FADD:TRADD) [Cytosol] => TNFR1 (RIPK1 {ubiquitinated}:TRADD:TRAF2 {ubiquitinated}:TNF:TNFR1:FADD) [Cytosol] (catalysed by cIAP [Cytosol])
437. TGFBR2 gene [Cytosol] => TGFBR2 mRNA [Cytosol] (transcription)
438. TGFBR2 mRNA [Cytosol] => TGFBR2 [Cytosol] (translation)
439. BIRC2 [Cytosol] => cIAP [Cytosol]
440. BIRC3 [Cytosol] => cIAP [Cytosol]
441. PTGER2 gene [Cytosol] => PTGER2 mRNA [Cytosol] (transcription)
442. PTGER2 mRNA [Cytosol] => PTGER2 [Cytosol] (translation)
443. ILK gene [Cytosol] => ILK mRNA [Cytosol] (transcription)
444. PtdIns(4)-P [Cytosol] => PIP2 [Cytosol]
445. ITGB3 [Cytosol] + ITGAV [Cytosol] => s4311 (ITGB3:ITGAV) {active} [Cytosol] (association)
446. ITGAV [Cytosol] + ITGB6 [Cytosol] => s4329 (ITGB6:ITGAV) [Cytosol] (association)
447. PTEN mRNA [Cytosol] => PTEN [Cytosol] (translation; inhibited by Hypoxia [Cytosol])
448. ETS2 gene [Cytosol] => ETS2 mRNA [Cytosol] (transcription; inhibited by PTEN [Cytosol])
449. MIR320A gene [Cytosol] => MIR320A [Cytosol] (transcription; catalysed by PTEN [Cytosol])
450. PTEN [Cytosol] => NEGATIVE_REGULATORS OF_CAF [Cytosol]
451. ETS2 mRNA [Cytosol] => ETS2 [Cytosol] (translation)
452. ETS2 mRNA [Cytosol] + MIR320A [Cytosol] => ca_s4486 (MIR320A:ETS2 mRNA) [Cytosol] (association)
453. ca_s4486 (MIR320A:ETS2 mRNA) [Cytosol] => (degraded)
454. MIR320A [Cytosol] + EMILIN2 mRNA [Cytosol] => ca_s4493 (EMILIN2 mRNA:MIR320A) [Cytosol] (association)
455. ca_s4493 (EMILIN2 mRNA:MIR320A) [Cytosol] => (degraded)
456. NFKB1_p50 [Cytosol] + RELB [Cytosol] + IkB [Cytosol] => s29 (RELB:NFKB1_p50:IkB) [Cytosol] (association)
457. IkB [Cytosol] => (degraded) (catalysed by RELB [Cytosol])
458. NFKB1_p50 [Cytosol] + RELA [Cytosol] + IkB [Cytosol] => RELA:p50/NFKBIA (RELA:NFKB1_p50:IkB) [Cytosol] (association)
459. MIR141 [Cytosol] => NEGATIVE_REGULATORS OF_CAF [Cytosol]
460. MIR101 [Cytosol] => NEGATIVE_REGULATORS OF_CAF [Cytosol]
461. MIR200B [Cytosol] => NEGATIVE_REGULATORS OF_CAF [Cytosol]
462. TP53 [Cytosol] + RBPJ [Cytosol] => ca_s4901 (RBPJ:TP53) [Cytosol] (association)
463. ca_s4901 (RBPJ:TP53) [Cytosol] => NEGATIVE_REGULATORS OF_CAF [Cytosol]
464. IQGAP1 [Cytosol] => NEGATIVE_REGULATORS OF_CAF [Cytosol]
465. RB1 [Cytosol] => NEGATIVE_REGULATORS OF_CAF [Cytosol]
466. TP53 [Cytosol] => NEGATIVE_REGULATORS OF_CAF [Cytosol]
467. IGF2R gene [Cytosol] => IGF2R mRNA [Cytosol] (transcription)
468. IGF2R gene [Cytosol] => NEGATIVE_REGULATORS OF_CAF [Cytosol]
469. IGF2R mRNA [Cytosol] => IGF2R [Cytosol] (translation)
470. CD80 [Cytosol] => NEGATIVE_REGULATORS OF_CAF [Cytosol]
471. HIF1A gene [Cytosol] => HIF1A mRNA [Cytosol] (transcription; catalysed by Hypoxia [Cytosol]; inhibited by JUND [Cytosol])
472. JUND [Cytosol] => NEGATIVE_REGULATORS OF_CAF [Cytosol]
473. HIF1A mRNA [Cytosol] => HIF1A [Cytosol] (translation; catalysed by SIRT3 [Cytosol])
474. HIF1A [Cytosol] => TUMOR_GROWTH
475. SLC2A1 gene [Cytosol] => SLC2A1 mRNA [Cytosol] (transcription; catalysed by HIF1A [Cytosol], SQSTM1 [Cytosol])
476. HK2 gene [Cytosol] => HK2 mRNA [Cytosol] (transcription; catalysed by HIF1A [Cytosol])
477. NDUFA4L2 gene [Cytosol] => NDUFA4L2 mRNA [Cytosol] (transcription; catalysed by HIF1A [Cytosol])
478. SLC2A1 mRNA [Cytosol] => SLC2A1 [Cytosol] (translation)
479. glucose => glucose [Cytosol] (transport; catalysed by SLC2A1 [Cytosol])
480. glucose [Cytosol] => Glycolysis [Cytosol] (catalysed by HK2 [Cytosol])
481. HK2 mRNA [Cytosol] => HK2 [Cytosol] (translation)
482. NDUFA4L2 mRNA [Cytosol] => NDUFA4L2 [Cytosol] (translation)
483. NDUFA4L2 [Cytosol] inhibits TCA_CYCLE [Cytosol]
484. NDUFA4L2 [Cytosol] activates Glycolysis [Cytosol]
485. MIR214 [Cytosol] => NEGATIVE_REGULATORS OF_CAF [Cytosol] (several steps)
486. MIR205 [Cytosol] => NEGATIVE_REGULATORS OF_CAF [Cytosol]
487. mTORC1 (MTOR:RPTOR:MLST8:DEPTOR:PRAS40) [Cytosol] => mTORC1 (MTOR {phosphorylated}:RPTOR:MLST8:DEPTOR:PRAS40) {active} [Cytosol] (catalysed by SQSTM1 [Cytosol])
488. MYC gene [Cytosol] => MYC mRNA [Cytosol] (transcription; catalysed by mTORC1 (MTOR {phosphorylated}:RPTOR:MLST8:DEPTOR:PRAS40) {active} [Cytosol])
489. MYC mRNA [Cytosol] => MYC [Cytosol] (translation)
490. GLS gene [Cytosol] => GLS mRNA [Cytosol] (transcription; catalysed by MYC [Cytosol])
491. GLS mRNA [Cytosol] => GLS [Cytosol] (translation)
492. glutamine [Cytosol] => Glutamate [Cytosol] (catalysed by SQSTM1 [Cytosol], GLS [Cytosol])
493. Glutamate [Cytosol] => glutamine [Cytosol] (catalysed by GLUL [Cytosol])
494. glutamine [Cytosol] => glutamine (transport)
495. glutamine => TUMOR_GROWTH
496. PDPN [Cytosol] => NEGATIVE_REGULATORS OF_CAF [Cytosol]
497. TFAM [Cytosol] => NEGATIVE_REGULATORS OF_CAF [Cytosol]
498. TFAM [Cytosol] inhibits ROS production [Cytosol]
499. MYH [Cytosol] => 2xMYH [Cytosol]
500. ELC_MYOSIN_II [Cytosol] + RLC_MYOSIN_II [Cytosol] + 2xMYH [Cytosol] => MYOSIN_II (ELC_MYOSIN_II:RLC_MYOSIN_II:2xMYH) [Cytosol] (association)
501. SIRT3 [Cytosol] inhibits ROS production [Cytosol]
502. SIRT3 [Cytosol] => NEGATIVE_REGULATORS OF_CAF [Cytosol]
503. SOD2 {acetylated} [Cytosol] => SOD2 {active} [Cytosol] (catalysed by SIRT3 [Cytosol])
504. HMGCS2 {acetylated} [Cytosol] => HMGCS2 [Cytosol] (catalysed by SIRT3 [Cytosol])
505. HMGCS2 [Cytosol] => Keton_body_production
506. Keton_body_production => TUMOR_GROWTH
507. SQSTM1 [Cytosol] => NEGATIVE_REGULATORS OF_CAF [Cytosol]
508. SQSTM1 [Cytosol] inhibits ROS production [Cytosol]
509. TNF [Cytosol] => TNF (transport)
510. TNF [Cytosol] => CYTOKINE_CHEMOKINE_PRODUCTION
511. NT5E [Cytosol] => IMMUNE_SYSTEME_MODULATION
512. IDH3A gene [Cytosol] => IDH3A mRNA [Cytosol] (transcription)
513. IDH3A mRNA [Cytosol] => IDH3A [Cytosol] (translation)
514. IDH3A [Cytosol] => NEGATIVE_REGULATORS OF_CAF [Cytosol]
515. isocitrate [Cytosol] => Alpha_ketoglutarate [Cytosol] (catalysed by IDH3A [Cytosol])
516. MHC_class_II [Cytosol] => IMMUNE_SYSTEME_MODULATION
517. SEPTINS [Cytosol] => Angiogenesis
518. SEPTINS [Cytosol] => TUMOR_GROWTH
519. OX40L [Cytosol] => IMMUNE_SYSTEME_MODULATION
520. OX40L [Cytosol] => OX40L [Treg modulation]
521. IL32 [Cytosol] => IMMUNE_SYSTEME_MODULATION
522. IL10 [Cytosol] => CYTOKINE_CHEMOKINE_PRODUCTION
523. IL4 [Cytosol] => CYTOKINE_CHEMOKINE_PRODUCTION
524. MLCK [Cytosol] => MLCK {phosphorylated} [Cytosol]
525. Hypoxia [Cytosol] => Fibroblast_proliferation [Cytosol]
526. IDO1 [Cytosol] => IMMUNE_SYSTEME_MODULATION
527. IDO1 [Cytosol] => IDO1 [Treg modulation]
528. IL17A [Cytosol] => CYTOKINE_CHEMOKINE_PRODUCTION
529. B7H3 [Cytosol] => IMMUNE_SYSTEME_MODULATION
530. B7H3 [Cytosol] => B7H3 [Treg modulation]
531. PDL1 [Cytosol] => IMMUNE_SYSTEME_MODULATION
532. MIR155 [Cytosol] => Fibroblast_proliferation [Cytosol]
533. CLCF1 [Cytosol] => IMMUNE_SYSTEME_MODULATION
534. PDL2 [Cytosol] => IMMUNE_SYSTEME_MODULATION
535. LIMK1 [Cytosol] => LIMK1 {phosphorylated} [Cytosol]
536. CFL1 {active} [Cytosol] => CFL1 {phosphorylated} [Cytosol] (catalysed by LIMK1 {phosphorylated} [Cytosol])
537. SLC16A4 gene [Cytosol] => SLC16A4 mRNA [Cytosol] (transcription)
538. SPARC [Cytosol] => MARKERS_OF_FIBROBLAST_ACTIVATION
539. SPARC [Cytosol] => NEGATIVE_REGULATORS OF_CAF [Cytosol]
540. LAMININS (LAMA:LAMB:LAMC) [Cytosol] => LAMININS (LAMA:LAMB:LAMC) (transport)
541. LAMININS (LAMA:LAMB:LAMC) [Cytosol] => formation of basement membrane [Cytosol]
542. CXCL6 [Cytosol] => CYTOKINE_CHEMOKINE_PRODUCTION
543. SATB2 gene [Cytosol] => SATB2 mRNA [Cytosol] (transcription)
544. SATB2 mRNA [Cytosol] => SATB2 [Cytosol] (translation)
545. SATB2 [Cytosol] => TUMOR_INVASION
546. CCL7 [Cytosol] => CYTOKINE_CHEMOKINE_PRODUCTION
547. CXCL14 [Cytosol] => CYTOKINE_CHEMOKINE_PRODUCTION
548. PGE2 [Cytosol] => PGE2 (transport)
549. CXCL9 [Cytosol] => CXCL9 [Treg modulation] (transport)
550. EMILIN2 gene [Cytosol] => EMILIN2 mRNA [Cytosol] (transcription)
551. EMILIN2 mRNA [Cytosol] => EMILIN2 [Cytosol] (translation)
552. EMILIN2 [Cytosol] => Angiogenesis
553. CCL17 [Cytosol] => CCL17 [Treg modulation] (transport)
554. CXCL10 [Cytosol] => CXCL10 [Treg modulation] (transport)
555. CXCL11 [Cytosol] => CXCL11 [Treg modulation] (transport)
556. IL15 [Cytosol] => IL15 [Treg modulation]
557. MIR221 [Cytosol] => MARKERS_OF_FIBROBLAST_ACTIVATION
558. CA9 [Cytosol] => MARKERS_OF_FIBROBLAST_ACTIVATION
559. FGF1 [Cytosol] => FGF1 (transport)
560. CSPG4 [Cytosol] => MARKERS_OF_FIBROBLAST_ACTIVATION
561. THY1 [Cytosol] => MARKERS_OF_FIBROBLAST_ACTIVATION
562. PALLD [Cytosol] => MARKERS_OF_FIBROBLAST_ACTIVATION
563. DPP4 [Cytosol] => ECM_REGULATION
564. MMP10 [Cytosol] => MMPs [Cytosol]
565. MMP3 [Cytosol] => MMPs [Cytosol]
566. TIMP2 [Cytosol] => ECM_REGULATION
567. VIM [Cytosol] => FIBROBLAST_MARKERS
568. FGF3 [Cytosol] => FGF3 (transport)
569. FGF3 [Cytosol] => GROWTH_FACTORS_PRODUCTION
570. hyaluronan [Cytosol] => hyaluronan (transport; catalysed by HAS2 [Cytosol])
571. hyaluronan => ECM_REGULATION
572. MMP1 [Cytosol] => MMPs [Cytosol]
573. CYR61 [Cytosol] => MARKERS_OF_FIBROBLAST_ACTIVATION
574. LOXL2 [Cytosol] => TUMOR_INVASION
575. BDH1 [Cytosol] => Keton_body_production
576. MMP7 [Cytosol] => MMPs [Cytosol]
577. HBEGF [Cytosol] => GROWTH_FACTORS_PRODUCTION
578. NGF [Cytosol] => GROWTH_FACTORS_PRODUCTION
579. NOTCH3 [Cytosol] => Angiogenesis

Genes: YAP1, WWTR1, SMAD2, EGFR, ERBB2, ERBB3, ERBB4, PDGFA, PDGFB, PDGFC, PDGFD, MIF, CD74, IKBKG, IKBKB, CHUK, RELB, NFKB1, NFKBIA, NFKBIB, NFKBIE, RELA, IL1R1, IL1RAP, IRAK4, MYD88, MAP3K7, TAB2, TAB3, IL6R, IL6ST, RIPK1, TRAF2, TNF, TNFRSF1A, FADD, TRADD, TRAF1, TNFRSF1B, PLAUR, PLAU, PDK1, PDPK1, CDC42, SMAD7, MIR21, SMAD4, SMAD3, STAT1, EP300, CREBBP, RNF31, SHARPIN, RBCK1, TGFBR2, TGFB1, TGFB2, TGFB3, RHOA, LAMA1, LAMA2, LAMA3, LAMA4, LAMA5, LAMB1, LAMB2, LAMB3, LAMB4, LAMC1, LAMC2, LAMC3, LTBP1, LTBP2, LTBP3, LTBP4, TGIF1, MYL6, MYL6B, MYL9, MYL12A, MYL12B, PPP1R12A, PPP1CA, PPP1CB, PPP1CC, PPP1R12B, LIFR, JAK1, MAPK8, IFNGR1, IFNGR2, IFNG, JAK2, MAPK9, LIF, TYK2, TGFBR1, TUBA1A, TUBA1B, TUBA1C, TUBA3C, TUBA3D, TUBA3E, TUBA4A, TUBA8, RAC1, RAC2, MIR320A, ETS2, HRAS, KRAS, NRAS, RASA1, RASA2, RASA3, RASA4, MMP9, MYH9, MYH10, MYH14, SATB2, MIR31, MIR211, IGF2R, CCL5, MIR214, SMO, PTCH1, PTCH2, PTGER2, ITGA1, ITGB1, ITGA2, ITGA5, ITGA11, ACTR2, ACTR3, ARPC2, ARPC1A, ARPC1B, ARPC3, ARPC4, ARPC5, ITGB3, ITGAV, ITGB5, ITGB6, ITGA3, MIR149, IL6, IGF2, HGF, MET, CXCR4, CXCL12, GAST, CCKBR, PRKCA, PRKCB, PRKCE, PRKCG, PRKCZ, PRKCD, PRKCH, PRKCQ, PRKCI, IQGAP1, RBPJ, TP53, POLDIP2, NOX4, CYBA, IDH3A, MIR424, MTOR, RPTOR, MLST8, DEPTOR, AKT1S1, EMILIN2, TUBB, TUBB1, TUBB2A, TUBB2B, TUBB4B, TUBB3, TUBB4A, TUBB7P, TUBB6, ACTA2, CSPG4, PALLD, PDPN, NGF, CCL2, MMP1, MMP2, MMP3, MMP7, MMP8, MMP10, MMP11, MMP12, MMP13, MMP14, MMP15, MMP16, MMP17, MMP19, MMP20, MMP21, MMP23A, MMP23B, MMP24, MMP25, MMP26, MMP27, MMP28, LOX, SHH, IHH, GLI1, SERPINE1, PLG, CXCL14, S100A4, VIM, SPARC, SLC16A4, TNC, EGF, FGF2, SIRT3, HIF1A, SETD2, SLC2A1, CNN1, FN1, EDN1, TAGLN2, ACTG2, FAP, PTGS2, IL32, THY1, CLCF1, IL17A, IL11, PPBP, CXCL6, CXCL8, CCL20, IDO1, LGALS1, COL1A1, COL1A2, COL2A1, COL3A1, COL4A1, COL4A2, COL4A3, COL4A4, COL4A5, COL4A6, COL5A1, COL5A2, COL5A3, COL6A1, COL6A2, COL6A3, COL6A4P1, COL6A4P2, COL6A5, COL6A6, COL7A1, COL8A1, COL8A2, COL9A1, COL9A2, COL9A3, COL10A1, COL11A1, COL11A2, COL12A1, COL13A1, COL14A1, COL15A1, COL16A1, COL17A1, COL18A1, COL19A1, COL20A1, COL21A1, COL22A1, COL23A1, COL24A1, COL25A1, COL26A1, COL27A1, COL28A1, CXCL1, CCL3, CXCL2, SPP1, CCN1, HAS2, TIMP1, IL1B, IRAK1, LDHA, AKT1, AKT2, AKT3, CDH2, MAPK14, MAPK11, MAPK12, MAPK13, DSN1, MAPK10, PTEN, RB1, CCDC88A, BMP4, CXCL5, FKBP1A, SMURF1, SMURF2, ZFYVE9, MAPK3, MAPK1, IL1A, IL18, BIRC2, BIRC3, CIAPIN1, TSLP, ILK, SP1, PTK2, SRC, VTN, LOXL1, RAB21, MYLK, MYLK2, STAT3, OSM, VEGFA, MIR205, PDGFRA, PDGFRB, FGF7, PTPN6, ACTA1, ACTB, ACTC1, ACTG1, AREG, TIMP2, CCN2, P4HTM, IGF1R, IGF1, IGFBP3, IGFBP4, FGF1, FGF4, FGF3, ARHGAP35, MAP2K1, MAP2K2, FRS2, PTPN11, GAB1, SHC1, IRS1, WAS, LIMK1, CFL1, WASF1, MIR155, MIR221, MIR141, MIR200B, GLI3, GLI2, CAV1, SERPINF1, POSTN, CA9, HBEGF, FGFR1, LDOC1, PIK3CA, PIK3CB, PIK3CD, PIK3CG, PIK3R1, PIK3R2, EGR1, ETS1, ROCK1, ROCK2, CDC42BPA, CDC42BPB, SOS1, SOS2, GRB2, RAF1, ARAF, BRAF, CCL7, TRAF6, CCL22, CCL28, CXCL9, CXCL11, CCL17, IL2, IL15, IL7, 
CXCL10, JUND, CD274, PDCD1LG2, PLCG1, NOTCH3, LOXL2, STC1, HSF1, SQSTM1, MYC, HLA-DMA, HLA-DMB, HLA-DOA, HLA-DOB, HLA-DPA1, HLA-DPB1, HLA-DQA1, HLA-DQA2, HLA-DQB1, HLA-DQB2, HLA-DRA, HLA-DRB1, HLA-DRB3, HLA-DRB4, HLA-DRB5, CD80, TNFSF4, CD276, NT5E, DPP4, SOD2, PKM, TFAM, EGLN1, HK2, COXFA4L2, GPT2, HMGCS2, BDH1, GLUL, IL4, IL10, IL13, GLS, CDC42EP3, SEPTIN1, SEPTIN3, SEPTIN4, SEPTIN5, SEPTIN6, SEPTIN7, SEPTIN8, SEPTIN9, SEPTIN10, SEPTIN11, SEPTIN12, SEPTIN14

Small molecules and drugs: PIP3*, GTP, GDP, PGE2, DAG, heme, lysophostatidic acid, piruvat, PtdIns(4)-P, PIP2*, glucose, lactate, hyaluronan, PI4,5-P2, IP3, O2, hydroxyl, O2-, H2O2, Phosphoenolpyruvate, Alpha_ketoglutarate, Glutamate, isocitrate, glutamine

Outcomes and processes: MARKERS_OF_FIBROBLAST_ACTIVATION, GROWTH_FACTORS_PRODUCTION, TUMOR_GROWTH, IMMUNE_SYSTEME_MODULATION, ECM_REGULATION, Reactive_stroma, TUMOR_INVASION, CYTOKINE_CHEMOKINE_PRODUCTION, Fibrosis, Matrix degradation, Angiogenesis, formation of basement membrane, ROS production, FIBROBLAST_MARKERS, MATRIX_EFFECTS, Fibroblast_proliferation, Actomyosin_contractility, MIGRATION_INTO_THE_TUMOR, Microtubule_polymerization, Actin polymerization, Stress_fibrilles_formation, NEGATIVE_REGULATORS OF_CAF, Hypoxia, Glycolysis, TCA_CYCLE, Keton_body_production, Septins_polymerization